Candidate Homo sapiens genes, from OCR of the figure and alias matching: LRP5, CTNNB1, RUNX2, BMP2, SMAD5, SMAD1, CYLD, NFATC1, TRAF6, ACP5, CTSK

Caption: (a) Schematic illustration of IONP-promoted osteogenic differentiation in osteoblasts and stem cells. Classical Wnt/β-catenin, Akt-GSK-3β-β-catenin, MAPK, and BMP-2/Smad signaling pathways are activated by IONPs. Thus, osteoblastogenesis-related gene transcription downstream is markedly promoted, leading to enhancement of osteogenic differentiation. (b) Schematic illustration of IONP-attenuated osteoclastogenesis in BMMs. IONPs upregulated p62 expression by increasing the binding of CYLD to the TRAF6–p62–CYLD complex, resulting in repressive ubiquitination of TRAF6 and inhibition of RANKL-induced signaling pathway such as NF-κB and MAPK signals. As a result, transcription of osteoclastogenesis-related genes was obviously blocked, leading to blockage of osteoclastogenesis.
Paper: Iron Oxide Nanoparticles Combined with Static Magnetic Fields in Bone Remodeling. Jiancheng Yang, et al. Cells. 2022 Oct;11(20):3298. PMC9600888, F1
Pathway figure: Iron Oxide Nanoparticles Combined with Static Magnetic Fields in Bone Remodeling
